Pathway figure: Comprehensive review on microbial production of 1,2-propanediol: micro-organisms, metabolic pathways, and metabolic engineering
Paper: A comprehensive review on microbial production of 1,2-propanediol: micro-organisms, metabolic pathways, and metabolic engineering. Yuan-ming Tao, et al. Biotechnol Biofuels. 2021;14:216. PMC8600716, F3

Caption: Metabolic pathways for the production of 1,2-PDO from lactate (Lactate pathway). Acetate and ethanol synthesis pathway are from the proposed pathway for anaerobic degradation of lactic acid by L. buchneri []. Pct: propionate CoA-transferase (M. elsdenii); pduP: propanal dehydrogenase (S. enterica); yahK: lactaldehyde reductase (E. coli)
